(Kdo)2-lipid A biosynthesis I (Brucella) (MetaCyc pathway; reactions matched in BKMS-react)

1. palmitoyl-[acp] + alpha-Kdo-(2->4)-alpha-Kdo-(2rarr6)-lipid IVA (Brucella) = alpha-Kdo-(2->4)-alpha-Kdo-(2->6)-(palmitoyl)-lipid IVA (Brucella) + soluble [acyl-carrier protein]
   enzyme: Kdo2-lipid IVA acyltransferase (EC 2.3.1.241) [Escherichia coli K-12 lpxL]
   note: natural substrates, generic, protein
   ids: MetaCyc RXN2B4Q-56
2. palmitoyl-[acp] + alpha-Kdo-(2->4)-alpha-Kdo-(2->6)-(palmitoyl)-lipid IVA (Brucella) = alpha-Kdo-(2->4)-alpha-Kdo-(2->6)-(palmitoyl)2-lipid IVA (Brucella) + soluble [acyl-carrier protein]
   enzyme: acyl-Kdo2-lipid IVA acyltransferase (EC 2.3.1.243) [Escherichia coli K-12 lpxM]
   note: natural substrates, generic, protein
   ids: MetaCyc RXN2B4Q-57
3. palmitoyl-[acp] + alpha-Kdo-(2->4)-alpha-Kdo-(2->6)-(palmitoyl)2-lipid IVA (Brucella) = alpha-Kdo-(2->4)-alpha-Kdo-(2->6)-lipid A (Brucella) + soluble [acyl-carrier protein]
   enzyme: acyl-Kdo2-lipid IVA acyltransferase (EC 2.3.1.243) [Escherichia coli K-12 lpxM]
   note: natural substrates, generic, protein
   ids: MetaCyc RXN2B4Q-58
4. 27-hydroxyoctacosanoyl-[acp] + alpha-Kdo-(2->4)-alpha-Kdo-(2rarr6)-lipid IVA (Brucella) = alpha-Kdo-(2->4)-alpha-Kdo-(2->6)-(27-hydroxyoctacosanoyl)-lipid IVA (Brucella) + soluble [acyl-carrier protein]
   enzyme: Kdo2-lipid IVA acyltransferase (EC 2.3.1.241) [Escherichia coli K-12 lpxL]
   note: natural substrates, generic, protein
   ids: MetaCyc RXN2B4Q-66
Gene names in square brackets are Swiss-Prot proteins with that EC number.